Reaction: D-glucose + esculetin = Cichoriin + H2O
Mass and charge balanced.
Compounds:
- D-glucose (MNXM1364061; chebi:4167), C6H12O6, charge 0, SMILES OC[C@H]1OC(O)[C@H](O)[C@@H](O)[C@@H]1O
- esculetin (MNXM8593; chebi:490095), C9H6O4, charge 0, SMILES O=C1C=CC2=CC(O)=C(O)C=C2O1
- Cichoriin (MNXM736624; chebi:3693), C15H16O9, charge 0, SMILES O=C1C=CC2=CC(O)=C(O[C@@H]3O[C@H](CO)[C@@H](O)[C@H](O)[C@H]3O)C=C2O1
- H2O (WATER; mnx:WATER), H2O, charge 0, SMILES [H]O[H]

The same reaction in each source database:
- MetaCyc: cichoriin + H2O => esculetin + D-glucopyranose
- ModelSEED: H2O + Cichoriin = D-Glucose + Esculetin

Names: cichoriin transglucosylase (beta-glucosidase activity)
EC numbers: 3.2.1
Source identifiers: MetaCyc RXN-13464, ModelSEED rxn45827
MetaNetX MNXR118101
